Biosynthesis of janustatin A, janustatin A', janustatin B, janustatin C in Gynuella sunshinyii YC6258

Organism: Gynuella sunshinyii YC6258 (NCBI taxon 1445510)
Biosynthetic class: NRPS, Type I (release by none); PKS, Trans-AT type I
Locus: NZ_CP007142.1, positions 5869722-5941646. Evidence linking the locus to the compound: Knock-out studies
Annotation: completeness complete, quality questionable, entry pending.

Compounds
janustatin A: C25H37NO6, 447.2621 Da; SMILES C[C@H]([C@H](OC)/C(C)=C/[C@H](C)C[C@H](C)C(C(C)(C)C)=O)[C@H](O1)[C@H](O)C2=NC=CC(O)=C2C1=O; bioactivity: antifungal, cytotoxic; structure evidence: NMR; Mass spectrometry; Total synthesis
janustatin A': C25H37NO6, 447.2621 Da; SMILES C[C@H]([C@H](OC)/C(C)=C/[C@H](C)C[C@H](C)C(C(C)(C)C)=O)[C@H](O)[C@@H]1OC(C2=C1N=CC=C2O)=O; bioactivity: cytotoxic; structure evidence: NMR; Mass spectrometry
janustatin B: C25H39NO5, 433.2828 Da; SMILES CC(C(OC)/C(C)=C/C(C)CC(C)CC(C)(C)C)C(O1)C(O)C2=NC=CC(O)=C2C1=O; bioactivity: cytotoxic; structure evidence: NMR; Mass spectrometry
janustatin C: C25H39NO7, 465.2727 Da; SMILES CC(C(OC)/C(C)=C/C(C)CC(C)C(C(C)(C)C)=O)C(O)C(O)C1=NC=CC(O)=C1C(O)=O; bioactivity: cytotoxic; structure evidence: NMR; Mass spectrometry

Genes, in cluster order
YC6258_RS24365 (WP_044619189.1; 199 aa, - strand): TetR/AcrR family transcriptional regulator. predicted role: regulatory
YC6258_RS24370 (WP_044619190.1; 687 aa, + strand): VIT and VWA domain-containing protein
YC6258_RS24375 (WP_044619191.1; 188 aa, - strand): PIN domain-containing protein
YC6258_RS24380 (WP_044619192.1; 150 aa, - strand): excisionase family DNA-binding protein
YC6258_RS24385 (WP_211264582.1; 344 aa, - strand): endonuclease NucS
YC6258_RS24390 (WP_044619193.1; 111 aa, + strand): hypothetical protein
YC6258_RS24395 (WP_044619194.1; 110 aa, + strand): hypothetical protein
YC6258_RS24400 (WP_044619195.1; 112 aa, + strand): hypothetical protein
YC6258_RS24405 (WP_052830551.1; 265 aa, + strand): DsbA family protein
YC6258_RS24410 (WP_044619196.1; 89 aa, + strand): hypothetical protein
YC6258_RS24415 (WP_044619197.1; 687 aa, + strand): protein-disulfide reductase DsbD family protein
YC6258_RS24420 (WP_052830552.1; 132 aa, + strand): c-type cytochrome
YC6258_RS24425 (WP_052830553.1; 451 aa, + strand): multicopper oxidase family protein
YC6258_RS24430 (WP_044619198.1; 104 aa, - strand): hypothetical protein
YC6258_RS29995 (WP_144407739.1; 77 aa, + strand): hypothetical protein
YC6258_RS24435 (WP_044619199.1; 66 aa, + strand): ribbon-helix-helix protein, CopG family
YC6258_RS24440 (WP_211264583.1; 504 aa, + strand): DNA cytosine methyltransferase. EC 2.1.1.37
YC6258_RS24445 (WP_044619200.1; 557 aa, + strand): hypothetical protein
YC6258_RS24450 (WP_044619201.1; 556 aa, + strand): DUF2357 domain-containing protein
YC6258_RS24455 (WP_082070878.1; 166 aa, + strand): very short patch repair endonuclease
janE (YC6258_RS24460, WP_052830554.1; 1656 aa, - strand): non-ribosomal peptide synthetase. predicted role: biosynthetic; domain order Condensation_DCL - PP-binding - AMP-binding - Condensation_LCL
janD (YC6258_RS30000, WP_044619203.1; 9148 aa, - strand): trans-acyltransferase polyketide synthase. predicted role: biosynthetic; mutant: knock-out abolishes polyketide production; domain order cMT - PKS_PP - PKS_KS(Trans-AT-KS) - Trans-AT_docking - cMT - PP-binding - PP-binding - PKS_KS(Trans-AT-KS) - Trans-AT_docking - PKS_DH2 - PKS_PP - PKS_KS(Trans-AT-KS) - Trans-AT_docking - PKS_KR - cMT - PP-binding - PKS_KS(Trans-AT-KS) - Trans-AT_docking - cMT - PP-binding - PKS_KS(Trans-AT-KS) - Trans-AT_docking - oMT - PKS_PP - PKS_PP - PKS_KS(Trans-AT-KS) - Trans-AT_docking - PKS_KR - PP-binding - PKS_KS(Trans-AT-KS) - Trans-AT_docking
YC6258_RS24470 (WP_044619204.1; 132 aa, - strand): hypothetical protein
janC (YC6258_RS24475, WP_044619205.1; 464 aa, - strand): enoyl reductase. predicted role: biosynthetic, additional
JanB (YC6258_RS24480, WP_052830555.1; 310 aa, - strand): sterol desaturase family protein. EC 1.-.-.-
janA (YC6258_RS24485, WP_052830556.1; 243 aa, + strand): sterol desaturase family protein. EC 1.-.-.-
YC6258_RS24490 (WP_044619206.1; 184 aa, - strand): GNAT family N-acetyltransferase. predicted role: biosynthetic, additional; EC 2.3.1.-
YC6258_RS24495 (WP_044619207.1; 97 aa, + strand): hypothetical protein
YC6258_RS24500 (WP_044619208.1; 322 aa, - strand): helix-turn-helix domain-containing protein. predicted role: regulatory
YC6258_RS24505 (WP_044619209.1; 95 aa, - strand): DUF6150 family protein
YC6258_RS24510 (WP_044619210.1; 141 aa, + strand): hypothetical protein
YC6258_RS24515 (WP_144407741.1; 100 aa, - strand): hypothetical protein
YC6258_RS30435 (WP_169749023.1; 57 aa, - strand): hypothetical protein
YC6258_RS24525 (WP_044619213.1; 141 aa, + strand): hypothetical protein
YC6258_RS24530 (WP_044620402.1; 210 aa, - strand): class I SAM-dependent methyltransferase. predicted role: biosynthetic, additional; EC 2.1.1.-
YC6258_RS24535 (WP_044619214.1; 184 aa, - strand): GNAT family protein. predicted role: biosynthetic, additional; EC 2.-.-.-
YC6258_RS24540 (WP_044619215.1; 169 aa, - strand): hypothetical protein
YC6258_RS24545 (WP_044619216.1; 121 aa, - strand): hypothetical protein
YC6258_RS24550 (WP_044619217.1; 96 aa, - strand): DUF3144 domain-containing protein
YC6258_RS24555 (WP_044619218.1; 358 aa, - strand): 3'-5' exonuclease
YC6258_RS30745 (WP_211264584.1; 97 aa, - strand): hypothetical protein
YC6258_RS30750 (WP_211264585.1; 143 aa, - strand): hypothetical protein
YC6258_RS24565 (WP_044619219.1; 250 aa, - strand): hypothetical protein
YC6258_RS24575 (WP_044619221.1; 90 aa, - strand): hypothetical protein
YC6258_RS24580 (WP_044619222.1; 189 aa, - strand): hypothetical protein
YC6258_RS24585 (WP_044619223.1; 231 aa, - strand): hypothetical protein

Assembly line
Module 1 on janD (PKS trans at): ketosynthase - methyltransferase - GNAT - ACP
Module 2 on janD (PKS trans at): ketosynthase - methyltransferase - ACP - ACP
Module 3 on janD (PKS trans at): ketosynthase - dehydratase - ACP
Module 4 on janD (PKS trans at): ketosynthase - ketoreductase - methyltransferase - ACP
Module 5 on janD (PKS trans at): ketosynthase - methyltransferase - ACP. non-elongating
Module 6 on janD (PKS trans at): ketosynthase - methyltransferase - ACP - ACP
Module 7 on janD (PKS trans at): ketosynthase - ketoreductase (stereochemistry A) - ACP